Curated chemical-gene interactions, Comparative Toxicogenomics Database
Organism: Rattus norvegicus

The compound results in decreased expression of protein:
- Atp5f1a, Gapdh, Hspd1, Rcvrn, Sncb (PMID 22257634)
- Il4 (PMID 19145326)

The compound results in increased expression of protein:
- Cryab, Cryba2, Crybb3, Myl1, Myl11 (PMID 22257634)

The compound results in decreased activity of protein:
- Ache (PMID 17580119)

The compound affects the expression of mRNA:
- Nefh (PMID 22954530)

Effects on cell and tissue processes:
- [Clay affects methanol metabolic process] which results in increased abundance of the compound, in Serum (PMID 34517062)
- [ershiwuwei shanhu affects methanol metabolic process] which results in increased abundance of the compound, in Serum (PMID 34517062)

Compound: Methanol (MeSH D000432)
